hsa-miR-770-5p
Homo sapiens, miRTarBase

Content: experimentally tested microRNA to target interactions; genes are those of the organism named

Repressed targets with strong evidence (4):
- BAG5 (BAG cochaperone 5): Luciferase reporter assay, qRT-PCR, Western blotting (site UAGUUGGAGGAUGA); PMID 33986829
- ERCC2 (ERCC excision repair 2, TFIIH core complex helicase subunit): In situ hybridization, qRT-PCR, Western blot; PMID 27447934
- FBXW7 (F-box and WD repeat domain containing 7): Luciferase reporter assay, qRT-PCR, Western blot; PMID 26602384
- MAP3K1 (mitogen-activated protein kinase kinase kinase 1): Luciferase reporter assay, Western blotting, Immunohistochemistry (IHC), Immunofluorescence, qRT-PCR (site CUCUUGCCAUUUUAUGUACUGGA); PMID 34195198

Weak evidence from HITS-CLIP, PMID 19536157 (4):
ADAM22, ANP32A, DDHD1, SAMD7

Weak evidence from HITS-CLIP, PMID 23313552 (7):
ZNF594, ZNF451, ATP11A, HOOK3, ZNF682, NUP35, ZNF544

Weak evidence from HITS-CLIP, PMID 23824327 (8):
ACVR2B, IMMP2L, MDM4, MELK, ODR4, PPM1D, RAD51, SLC26A2

Weak evidence from HITS-CLIP, PMID 24374217 (17):
ARCN1 ARHGAP5 BTBD3 CTDSPL ECPAS FOS NUAK1 PAN2 RAPH1 RCOR3 REEP4 RTL6 TLE5 VAT1 YWHAG ZNF548 ZRANB1

Weak evidence from PAR-CLIP, PMID 20371350 (11):
ZFP69B ZNF23 ZNF254 ZNF286A ZNF286B ZNF431 ZNF468 ZNF480 ZNF611 ZNF675 ZNF99

Weak evidence from PAR-CLIP, PMID 21572407 (6):
- FAM229B (family with sequence similarity 229 member B)
- ZFAND3 (zinc finger AN1-type containing 3)
- ZNF117 (zinc finger protein 117)
- ZNF667 (zinc finger protein 667)
- ZNF669 (zinc finger protein 669)
- ZNF83 (zinc finger protein 83)

Weak evidence from PAR-CLIP, PMID 22012620 (7):
GOLGA7, KCNJ12, PLGRKT, PRLR, TMEM74B, TOP1MT, ZNF208

Weak evidence from PAR-CLIP, PMID 22291592 (2):
DNAJC28 RPS6KA3

Weak evidence from PAR-CLIP, PMID 23446348 (6):
DEK, RIMS3, ZNF138, ZNF701, ZNF732, ZNF90

Weak evidence from PAR-CLIP, PMID 23592263 (10):
- REEP5 (receptor accessory protein 5)
- ZNF426 (zinc finger protein 426)
- HIC2 (HIC ZBTB transcriptional repressor 2)
- CDC25A (cell division cycle 25A)
- VGLL4 (vestigial like family member 4)
- DDI2 (DDI proteasomal shuttling factor 2)
- MAP9 (microtubule associated protein 9)
- FZD6 (frizzled class receptor 6)
- GNPNAT1 (glucosamine-phosphate N-acetyltransferase 1)
- FAM217B (family with sequence similarity 217 member B)

Weak evidence from PAR-CLIP, PMID 24398324 (2):
MAPRE3, XBP1P1

Weak evidence from PAR-CLIP, PMID 26701625 (3):
- CCT7 (chaperonin containing TCP1 subunit 7)
- CS (citrate synthase)
- PPP1R1C (protein phosphatase 1 regulatory inhibitor subunit 1C)

Weak evidence from qRT-PCR, PMID 28345805 (1):
MEG3
